# Shikimate kinase (gene AROK, UniProt A6L011, HMDBP12859); also called SK

Organism: Phocaeicola vulgatus ATCC 8482
EC: 2.7.1.71
Specific function: Catalyzes the specific phosphorylation of the 3-hydroxyl group of shikimic acid using ATP as a cosubstrate.
Domains: SKI (PF01202)

## Associated metabolites
D-Erythrose

## Pathways
Biosynthesis of amino acids (map01230); Biosynthesis of secondary metabolites (map01110); chorismate biosynthesis; Phenylalanine, tyrosine and tryptophan biosynthesis (map00400)

## Gene Ontology
Biological process: cellular amino acid biosynthetic process; aromatic amino acid family biosynthetic process; chorismate biosynthetic process
Cellular component: cytoplasm
Molecular function: magnesium ion binding; ATP binding; shikimate kinase activity

## References
PMID 17579514